Organism: Homo sapiens

Regulation collected from pathway and interaction resources:
1. Binding partners, no direction known: KRTAP10-8 [HuRI, IntAct; PMID 25416956, 32296183]; SLBP [HPRD, SPIKE; PMID 11782445, 16189514]; TRIM41 [HPRD, HuRI, IntAct, SPIKE; PMID 16189514, 31515488, 32296183]; ZNF202 [HPRD, SPIKE; PMID 16189514]

Intercellular roles and location: intracellular

Target: ZNF473
Identifier: Q8WTR7
Protein name: Zinc finger protein 473